MEIG1 (Homo sapiens): relations recorded in Comparative Toxicogenomics Database
Gene-to-gene relations here were derived automatically, often by joining two papers through a shared chemical. They need not mean that one gene acts on the other.

MEIG1 has its expression controlled by PPARA [PMID 19710929].
MEIG1 is affected by S-(1,2-dichlorovinyl)-L-cysteine [PMID 35811015]; benzo[a]pyrene [PMID 27901495]; formaldehyde [PMID 23649840]; lipopolysaccharide [PMID 35811015]; pirinixic acid [PMID 19710929]; silicon dioxide [PMID 25895662].